An enzyme class
Reactions measured:
- N-Acetylneuraminate + beta-D-Galactosyl-1,4-beta-D-glucosylceramide <-> H2O + GM3
- N-Acetylneuraminate + Galactosylceramide <-> H2O + N-Acetylneuraminyl-galactosylceramide
- H2O + N-Acetyl-D-galactosaminyl-(N-acetylneuraminyl)-D-galactosyl-D- glucosylceramide <-> N-Acetylneuraminate + GA2
- N-Acetylneuraminate + D-Galactosyl-N-acetyl-D-galactosaminyl-(N-acetylneuraminyl)-D- galactosyl-D-glucosylceramide <-> H2O + N-Acetylneuraminyl-D-galactosyl-N-acetyl-D-galactosaminyl-(N- acetylneuraminyl)-D-galactosyl-D-glucosylceramide
- N-Acetylneuraminate + GT1b <-> H2O + GQ1
- H2O + GT1b <-> N-Acetylneuraminate + GD1b
- H2O + 2'-(4-Methylumbelliferyl)-alpha-D-N-acetylneuraminic acid <-> N-Acetylneuraminate + 4-Methylumbelliferone
- H2O + Mucin <-> N-Acetylneuraminate + Mucin
- Lactitol + 3'-Sialyllactose <-> Lactose + Sialyllactitol
- 3'-Sialyllactose + Lactobionic acid <-> Lactose + Sialyllactobionic acid
- N-Acetyllactosamine + 3'-Sialyllactose <-> Lactose + Sialyl-N-acetyllactosamine
- 3'-Sialyllactose + 3-O-beta-D-Galactopyranosyl-D-arabinitol <-> Lactose + Sialyl-3-O-beta-D-galactopyranosyl-D-arabinitol
- Lactose + Sialyl-alpha-(2,3)-lactose <-> Lactose + Sialyllactose
- H2O + Sialyllactose <-> Lactose + N-Acetylneuraminate
- H2O + Sialyl-alpha-(2,3)-lactose <-> Lactose + N-Acetylneuraminate
- H2O + Sialyl-alpha-(2,6)-lactose <-> Lactose + N-Acetylneuraminate
- H2O + Sialyl-alpha-(2,3)-lactose <-> Lactose + 2,7-Anhydro-alpha-N-acetylneuraminic acid
- H2O + Sialyl-alpha-(2,6)-lactose <-> Lactose + 2,7-Anhydro-alpha-N-acetylneuraminic acid
- H2O + Sialyl-alpha-(2,3)-lactose <-> Lactose + 2-Deoxy-2,3-dehydro-N-acetylneuraminic acid
- H2O + 4-Cyanophenyl-alpha-D-N-acetylneuraminic acid <-> N-Acetylneuraminate + 4-Cyanophenol
- H2O + 3-Nitrophenyl-alpha-D-N-acetylneuraminic acid <-> N-Acetylneuraminate + 3-Nitrophenol
- H2O + 3-Chlorophenyl-alpha-D-N-acetylneuraminic acid <-> N-Acetylneuraminate + 3-Chlorophenol
- H2O + Phenyl-alpha-D-N-acetylneuraminic acid <-> Phenol + N-Acetylneuraminate
- H2O + 4-Methylumbelliferyl alpha-D-sialosyl-(2->3)-beta-D-galactopyranoside <-> N-Acetylneuraminate + 3'-(4-Methylumbelliferyl beta-D-galactoside)
- H2O + p-Nitrophenyl-alpha-D-N-acetylneuraminic acid <-> N-Acetylneuraminate + p-Nitrophenol
- H2O + 1,2-Dioxetane sialic acid <-> N-Acetylneuraminate + 1,2-Dioxetane
- Lactose + Sialylated fetuin <-> Sialyl-alpha-(2,3)-lactose + Fetuin
- 4-Methylumbelliferyl-beta-D-galactoside + Sialyl-alpha-(2,3)-lactose <-> Lactose + Sialyl-4-methylumbelliferyl-beta-D-galactoside
- H2O + alpha-N-Acetylneuraminyl-2,3-beta-D-galactosyl-1,4-N-acetyl-beta-D-glucosaminyl-1,2-alpha-D-mannosyl-1,3-beta-D-mannosyl-1,4-N-acetylglucosamin <-> N-Acetylneuraminate + beta-D-Galactosyl-1,4-N-acetyl-beta-D-glucosaminyl-1,2-alpha-D-mannosyl-1,3-beta-D-mannosyl-1,4-N-acetylglucosamin
- H2O + alpha-N-Acetylneuraminyl-2,6-beta-D-galactosyl-1,4-N-acetyl-beta-D-glucosaminyl-1,2-alpha-D-mannosyl-1,3-beta-D-mannosyl-1,4-N-acetylglucosamin <-> N-Acetylneuraminate + beta-D-Galactosyl-1,4-N-acetyl-beta-D-glucosaminyl-1,2-alpha-D-mannosyl-1,3-beta-D-mannosyl-1,4-N-acetylglucosamin
- H2O + GD1b <-> N-Acetylneuraminate + D-Galactosyl-N-acetyl-D-galactosaminyl-(N-acetylneuraminyl)-D- galactosyl-D-glucosylceramide
- H2O + (N-Glycolylneuraminyl)-D-galactosyl-D-glucosylceramide <-> beta-D-Galactosyl-1,4-beta-D-glucosylceramide + N-Glycoloyl-neuraminate
- H2O + alpha-2-3-Sialosylparagloboside <-> N-Acetylneuraminate + asialo-Sialosylparagloboside
- H2O + Fetuin <-> N-Acetylneuraminate + Fetuin
- H2O + Transferrin <-> N-Acetylneuraminate + Transferrin
- H2O + alpha1-acid Glycoprotein <-> N-Acetylneuraminate + alpha1-acid Glycoprotein
- H2O + D-Galactosyl-N-acetyl-D-galactosaminyl-(N-acetylneuraminyl)-D- galactosyl-D-glucosylceramide <-> N-Acetylneuraminate + GA1
- H2O + Neu5Ac-DSPE <-> N-Acetylneuraminate + DSPE
- H2O + alpha-N-Acetylneuraminyl-2,3-beta-D-galactosyl-1,4-N-acetyl-beta-D- glucosaminyl-1,3-beta-D-galactosyl-1,4-D-glucosylceramide <-> N-Acetylneuraminate + Gal-beta1->4GlcNAc-beta1->3Gal-beta1->4Glc-beta1->1'Cer
- H2O + Neu5Ac-alpha2->3Gal-beta1->4GlcNAc-beta1->3Gal-beta1->4GlcNAc-beta1->3Gal-beta1->4Glc-beta1->1'Cer <-> N-Acetylneuraminate + Gal-beta1->4GlcNAc-beta1->3Gal-beta1->4GlcNAc-beta1->3Gal-beta1->4Glc-beta1->1'Cer
- H2O + Neu5Ac-alpha2->3Gal-beta1->4GlcNAc-beta1->3(Neu5Ac-alpha2->3Gal-beta1->4GlcNAc-beta1->6)Gal-beta1->4GlcNAc-beta1->3Gal-beta1->4Glc-beta1->1'Cer <-> N-Acetylneuraminate + Gal-beta1->4GlcNAc-beta1->3(3Gal-beta1->4GlcNAc-beta1->6)Gal-beta1->4GlcNAc-beta1->3Gal-beta1->4Glc-beta1->1'Cer
- H2O + Neu5Ac-alpha2->6Gal-beta1->4GlcNAc-beta1->3Gal-beta1->4Glc-beta1->1'Cer <-> N-Acetylneuraminate + Gal-beta1->4GlcNAc-beta1->3Gal-beta1->4Glc-beta1->1'Cer
- H2O + Neu5Gc-alpha2->3Gal-beta1->4GlcNAc-beta1->3Gal-beta1->4Glc-beta1->1'Cer <-> N-Glycoloyl-neuraminate + Gal-beta1->4GlcNAc-beta1->3Gal-beta1->4Glc-beta1->1'Cer
- H2O + 2-(3'-Methoxyphenyl)-N-acetyl-alpha-neuraminic acid <-> N-Acetylneuraminate + m-Hydroxyanisole
- H2O + N-Glycoloyl-neuraminyl-alpha-(2,3)-lactose <-> Lactose + N-Glycoloyl-neuraminate
- H2O + Sialyl-alpha-(2,6)-N-acetylgalactosamine <-> N-Acetylgalactosamine + N-Acetylneuraminate
- H2O + N-Glycoloyl-neuraminyl-alpha-(2,6)-N-acetylgalactosamine <-> N-Acetylgalactosamine + N-Glycoloyl-neuraminate
- H2O + N-Glycolylneuraminyl-D-galactosyl-D-glucosylceramide <-> beta-D-Galactosyl-1,4-beta-D-glucosylceramide + N-Glycoloyl-neuraminate
- H2O + GT1 <-> N-Acetylneuraminate + GD1

EC 3.2.1.18, exo-alpha-sialidase (SABIO-RK enzyme)
Other names: acetylneuraminyl hydrolase; neuraminidase; sialidase; alpha-neuraminidase; acetylneuraminidase
Class: Hydrolases > Glycosidases > Hydrolysing O-glycosyl compounds